SLC22A6 substrate
KEGG drug group DG02859

Class:
- Transporter substrate

Members:
- D10593  Roxadustat (JAN/USAN/INN)  <JP>
- Furosemide
- D00331  Furosemide (JP18/USP/INN)  <JP/US>
- D07999  Sodium furosemide
- D08001  Furosemide diolamine
- Aciclovir
- D00222  Acyclovir (USP); Aciclovir (JP18/INN)  <JP/US>
- D02764  Acyclovir sodium (USAN)  <US>
- D00413  Zidovudine (JP18/USP/INN)  <JP/US>
- D00412  Zalcitabine (JAN/USP/INN)
- D00353  Lamivudine (JAN/USP/INN)  <JP/US>
- Aminohippuric acid
- D06890  Aminohippuric acid (USP)
- D01421  Aminohippurate sodium (USP); Sodium p-aminophippurate (JAN)  <JP>
